NXN (Homo sapiens): relations recorded in Comparative Toxicogenomics Database
Gene-to-gene relations here were derived automatically, often by joining two papers through a shared chemical. They need not mean that one gene acts on the other.

NXN has its expression controlled by FGF2 [PMID 37664457].
NXN is affected by 2,4,6-tribromophenol [PMID 31675489]; 2,4-dibromophenyl 2,4,6-tribromophenyl ether [PMID 31675489]; 3,3',5,5'-tetrabromobisphenol A [PMID 31675489]; 4,4'-sulfonyldiphenol [PMID 31601247]; 8-Br-cAMP [PMID 22079614]; Aflatoxin B2 alpha [PMID 30157460]; Arsenic [PMID 25304211]; aflatoxin B1 [PMID 30157460]; benzo[a]pyrene [PMID 20106945, 21569818, 21632981, 30157460]; benzo[e]pyrene [PMID 30157460]; bisphenol A [PMID 22576693, 31601247, 31675489, 34947998]; cadmium atom [PMID 35301059]; calcium dichloride [PMID 25824407]; cyclosporin A [PMID 27989131]; decabromodiphenyl ether [PMID 31675489]; fonofos [PMID 22847954]; fulvestrant [PMID 31601247]; ivermectin [PMID 32959892]; lead(0) [PMID 28903495]; methapyrilene [PMID 30157460]; methotrexate [PMID 17400583]; paracetamol [PMID 29067470]; parathion [PMID 22847954]; temozolomide [PMID 31758290]; terbufos [PMID 22847954].
NXN is affected by trichostatin A [PMID 28542535]; tunicamycin [PMID 22378314]; valproic acid [PMID 19101580, 25979313].